One subsystem of OptFlux repository model iCyh755, a genome-scale metabolic model of an organism that the file does not name: 12 reactions and 18 genes.
The model file names no subsystems; reactions are grouped by the subsystem or pathway that their identifiers have in BiGG, VMH, KEGG or MetaCyc, so a group may be only a fragment of its pathway.

- D-Ribulose 1,5-bisphosphate + O2 → 2 H+ + 3-Phosphoglycerate + 2-Phosphoglycolate in the carboxysome. D-Ribulose 1,5-bisphosphate carboxy-lyase (dimerizing) (EC 4.1.1.39), encoded by (Cyan8802_1628) and (Cyan8802_1630).
- H2O + 10-Formyltetrahydrofolate → H+ + Formate + Tetrahydrofolate in the cytosol. 10-Formyltetrahydrofolate amidohydrolase (EC 3.5.1.10), encoded by Cyan8802_4436.
- NAD + Formate → NADH + CO2 in the cytosol. Formate:NAD+ oxidoreductase (EC 1.2.1.2), encoded by Cyan8802_0557.
- NAD + Tetrahydrofolate + Glycine → NH3 + NADH + CO2 + 5-10-Methylenetetrahydrofolate in the cytosol. glycine synthase (EC 2.1.2.10), encoded by Cyan8802_1300 and Cyan8802_2557 and Cyan8802_3968 and (Cyan8802_0061 or Cyan8802_3874).
- 4-Hydroxy-2-oxoglutarate ⇌ Pyruvate + Glyoxalate in the cytosol. 4-Hydroxy-2-oxoglutarate glyoxylate-lyase (EC 4.1.3.16), encoded by Cyan8802_4401.
- H2O + NAD + Glycolaldehyde → NADH + 2 H+ + Glycolate in the cytosol. glycolaldehyde:NAD+ oxidoreductase (EC 1.2.1.21), encoded by Cyan8802_1556.
- O2 + Glycolate → H2O2 + Glyoxalate in the cytosol. (S)-2-Hydroxy-acid:oxygen 2-oxidoreductase (EC 1.1.3.15), encoded by Cyan8802_1981 and Cyan8802_1980 and Cyan8802_0851.
- NAD + Glycolate → NADH + H+ + Glyoxalate in the cytosol. Glycolate:NAD+ oxidoreductase (EC 1.1.3.15), encoded by Cyan8802_1981 and Cyan8802_1980 and Cyan8802_0851.
- H2O + 2-Phosphoglycolate → H+ + Phosphate + Glycolate in the cytosol. 2-Phosphoglycolate phosphohydrolase (EC 3.1.3.18), encoded by Cyan8802_3209.
- NADH + H+ + Tartronate semialdehyde → NAD + Glycerate in the cytosol. (R)-Glycerate:NAD+ oxidoreductase (EC 1.1.1.60), encoded by Cyan8802_3078 or Cyan8802_1333.
- H+ + NADPH + Tartronate semialdehyde → NADP + Glycerate in the cytosol. (R)-Glycerate:NADP+ oxidoreductase (EC 1.1.1.60), encoded by Cyan8802_3078 or Cyan8802_1333.
- 2-Oxoglutarate + 2 H+ + L-Glutamine + 2 Reduced ferredoxin → 2 L-Glutamate + 2 Oxidized ferredoxin in the cytosol. L-Glutamate:ferredoxin oxidoreductase (transaminating) (EC 1.4.7.1), encoded by Cyan8802_3782.

Genes: Cyan8802_1628, Cyan8802_1630, Cyan8802_0557, Cyan8802_4436, Cyan8802_4401, Cyan8802_1981, Cyan8802_1980, Cyan8802_0851, Cyan8802_1556, Cyan8802_3209, Cyan8802_3078, Cyan8802_1333, Cyan8802_1300, Cyan8802_2557, Cyan8802_3968, Cyan8802_0061, Cyan8802_3874, Cyan8802_3782

Subsystem: Glyoxylate and dicarboxylate metabolism